Automatic matches of the figure's words to Mus musculus gene names (unchecked): Scr, Egf, Egfr

Caption: The transient receptor potential channel subfamily M, member 6 (TRPM-6) gene encodes for a magnesium-selective ion channel that facilitates the transcellular reabsorption of magnesium from the urine. In the nephron TRPM6 is found in the apical membrane of the distal convoluted tubule, only and is responsible for ∼5%-15% of total magnesium reabsorption, whereas in the intestine TRPM6-expression is highest in the colon and caecum.57 The TRPM6 channel consists of 6 membrane-spanning domains forming a pore-region modulating Mg2+ reabsorption by means of a potassium-channel induced negative membrane potential.58 It is suggested, that TRPM6 requires TRPM7 to function; however, at present, the latter is not well understood. Transcription of TRPM6 is regulated by epidermal growth factor (EGF) as a magnesiotropic hormone, thus mutations to the EGF-gene themselves also cause hypomagnesemia.59 Pro-EGF is expressed both on luminal and basolateral membranes of distal convoluted tubule cells and releases the active form of the EGF hormone10 interacting with the EGF-receptor on the basolateral side in turn activating an Src-family kinase and PI3K/Rac1 pathway to increase expression of TRMP6.56
Paper: Paradoxical Inadequate Parathyroid Hormone Secretion Secondary to Severe Hypomagnesemia: A Review of the Literature. Annemarie Albert, et al. Kidney Med. 2025 Aug;7(8). PMC12309935, F3
Pathway figure: Transient receptor potential channel subfamily M, member 6 (TRPM-6) gene encodes for a magnesium-selective ion channel that facilitates the transcellular reabsorption of magnesium from the urine
